Possible Homo sapiens genes, matched automatically to the figure's text: F8

Caption: The heme synthesis pathway of most bacteria begins with charged glutamyl-tRNAGlu to form the universal precursor ALA, and coproporphyrinogen III isformed through a series of conserved enzymatic steps. The classical pathway (blue) forms heme through the protoporphyrinogen IX intermediate; most organisms including Gram-negative bacteria and eukaryotes use this pathway. The noncanonical pathway (green), performed by most Gram-positive bacteria, produces heme through the coproporphyrin III intermediate. Shown for each step is the enzyme name followed by the common protein annotation in bold.
Paper: Heme Synthesis and Acquisition in Bacterial Pathogens. Jacob E. Choby, et al. J Mol Biol. ;428(17):3408-3428. PMC5125930, F1
Pathway figure: Heme Synthesis and Acquisition in Bacterial Pathogens
